MNXR161455: Phospholipid: diacylglycerol acyltransferase (16:1(9Z)/14:0/16:0)

Reaction: 1,2-Diacyl-sn-glycerol(16:1(9Z)/14:0) (MNXM1091519) + Phosphatidylcholine(18:0/16:0) (MNXM1093749) = 1-18:0-2-lysophosphatidylcholine (MNXM1091651) + Triacylglycerol (16:1(9Z)/14:0/16:0) (MNXM1094186)
Not balanced or not checked.

The same reaction in each source database:
- BiGG PLDAGAT_HDE_MYRS_PALM_PC_4_c (Phospholipid: diacylglycerol acyltransferase (16:1(9Z)/14:0/16:0)): 1-18:0-2-lysophosphatidylcholine + Triacylglycerol (16:1(9Z)/14:0/16:0) = 1,2-Diacyl-sn-glycerol(16:1(9Z)/14:0) + Phosphatidylcholine(18:0/16:0)
